Candidate Homo sapiens genes, from OCR of the figure and alias matching: TRPC6, MCU, TRPC3, MICU1, TRPM7

Caption: Disease-specific pathological cascades driven by mitochondrial ion channel and transporter dysfunction. (A) Heart failure: High sodium/pressure stress induces upregulation of TRPC6 channels. This drives pathological Ca2+ influx into cardiomyocytes, leading to mPTP opening. mPTP opening collapses ΔΨm, reduces ATP production, and ultimately triggers cardiomyocyte apoptosis. (B) Ischemic heart disease: I/R injury causes hyperactivity of TRPC3 and TRPC6 channels. This results in excessive Ca2+ influx, inducing MCU hyperactivity. MCU overload elevates miROS production, culminating in myocardial necrosis. (C) Cardiomyopathies: Hyperglycemia upregulates TRPM7 channels. Increased Ca2+ influx through TRPM7 activates CaMKII signaling. This pathway stimulates TGF-β1 expression, promoting excessive collagen deposition and resulting in myocardial fibrosis. (D) Atherosclerosis: Uptake of oxLDL by cells triggers oligomerization of VDAC1 in the mitochondrial outer membrane. VDAC1 oligomerization facilitates mtDNA release into the cytosol. Cytosolic mtDNA activates the cGAS-STING pathway, provoking a robust inflammatory response (“inflammatory storm”) that contributes to atherosclerotic plaque instability. (E) Coronary heart disease: Metabolic stress induces two major mitochondrial defects: (1) Downregulation of VDAC3 impairs mitochondrial GSH transport, weakening the organelle’s antioxidant defense system. (2) Downregulation of MICU1 leads to dysregulation of the MCU complex, causing pathological Ca2+ imbalance within the mitochondria. This Ca2+ dysregulation disrupts ATP synthesis and contributes to myocardial ischemia. (F) Myocardial infarction: Acute myocardial infarction causes severe ischemia, leading to a collapse of ΔΨm and consequent mPTP opening. mPTP opening permits the release of cytochrome c from mitochondria into the cytosol, activating pathways of apoptosis and necrosis. Dysfunction of NCLX further exacerbates mitochondrial Ca2+ overload, amplifying cell death. ATP, Adenosine triphosphate; Ca2+, Calcium ion; CaMKII, Calcium/calmodulin-dependent kinase II; cGAS-STING, cyclic GMP-AMP synthase-stimulator of interferon genes; I/R, Ischemia–reperfusion; MCU, Mitochondrial calcium uniporter; MICU1, Mitochondrial calcium uptake 1; miROS, Mitochondrial reactive oxygen species; mPTP, Mitochondrial permeability transition pore; mtDNA, Mitochondrial DNA; NCLX, Mitochondrial Na+/Ca2+ exchanger; oxLDL, Oxidized low-density lipoprotein; TGF-β1, Transforming growth factor-beta 1; TRPC, Transient receptor potential canonical; TRPM, Transient receptor potential melastatin; VDAC, Voltage-dependent anion channel; ΔΨm, Mitochondrial membrane potential
Paper: Mitochondrial Transport Proteins in Cardiovascular Diseases: Metabolic Gatekeepers, Pathogenic Mediators and Therapeutic Targets. Yue Pei, et al. Int J Mol Sci. 2025 Sep;26(17). PMC12429345, F2
Pathway figure: Disease-specific pathological cascades driven by mitochondrial ion channel and transporter dysfunction
